PFF1 (SGD:S000000278)
GO-CAM causal activity model. Organism: Saccharomyces cerevisiae S288C.

Annotated activities:
- PFF1 has no recorded biological process [no data found: GO_REF:0000015]
- PFF1 has zinc ion binding [automatically integrated combinatorial: PMID 30358795]
Other statements:
- PFF1 (located in fungal-type vacuole membrane) [high throughput direct assay: PMID 26928762]